Regulon: MetR regulon
Organism: Burkholderia sp. 383
Source: RegPrecise 3
Regulator type: Transcription factor
Regulation mode: repressor (activator)
Size: 5 genes in 4 operons
Method: comparative genomics reconstruction; positions are relative to the first gene's start codon
Biological process: Methionine biosynthesis
Effector: Homocysteine
Regulator family: LysR
Regulator locus tag: Bcep18194_C7372, Bcep18194_B0361
Regulog: MetR - Burkholderia

Regulated operons:
Operon PF08908-metE2
  Site: ATGAGATTAATTCAC at -166 (score 4.7)
  PF08908 (Bcep18194_C7370): Protein of unknown function DUF1852
  metE2 (Bcep18194_C7369): Methionine synthase II, vitamin-B12 independent (EC 2.1.1.14)
Operon metR
  Site: ATGGCATTATTTCAT at 0 (score 5)
  metR (Bcep18194_B0361): Homocysteine-responsive transcriptional regulator of methionine metabolism, LysR family
Operon metR2
  Site: ATGAATTTTACTCAT at -20 (score 4.9)
  metR2 (Bcep18194_C7372): Homocysteine-responsive transcriptional regulator of methionine metabolism, LysR family
Operon metE
  Site: ATGAAATAATGCCAT at -82 (score 5)
  metE (Bcep18194_B0362): 5-methyltetrahydropteroyltriglutamate--homocysteine methyltransferase (EC 2.1.1.14)
